PRKCB (protein kinase C beta)
Oryctolagus cuniculus, PhosphoSitePlus kinase-substrate dataset

Notation: residue and position, then seven residues on each side, with modifiable residues in lower case

Substrates (1):
- CACNA1C (calcium voltage-gated channel subunit alpha1 C): S1928 ASLGRRAsFHLECLK in CAC1F_C (in vitro, human kinase); S528 ARLAHRIsKSKFsRY (in vitro, human kinase); S533 RIsKSKFsRYWRRWN (in vitro, human kinase); S1674 QGLVGKPsQRNALSL (in vitro, human kinase); S1928 ASLGRRAsFHLECLK in CAC1F_C (in vivo and in vitro, human kinase); S1674 QGLVGKPsQRNALSL (in vivo and in vitro, human kinase)
